TRIP13 (thyroid hormone receptor interactor 13)
Signalling relations curated in SPIKE. Organism: Homo sapiens.

Upstream: MYC activates (+) TRIP13 by transcription regulation. MYC putative target genes [Zeller 2006, PMID 17093053]
Interacts with: PLSCR4 (IP) [PMID 16189514]; ZNF655 (IP) [PMID 16189514]; TNFRSF1B (IP) [PMID 14743216]; CRMP1 (IP) [PMID 16169070]; ARL11 (IP) [PMID 16189514]; MAD2L1BP (IP) [PMID 16169070, 16189514]; LOXL4 (IP) [PMID 16189514]; STAMBPL1 (Y2H) [PMID 16189514]; PPP2CA (IP) [PMID 16189514]; CARD14 (IP) [PMID 16189514]; PLSCR3 (IP) [PMID 16189514]; LASP1 (IP) [PMID 16189514]; INTS11 (IP) [PMID 16189514]; LNX1 (IP) [PMID 16189514, 16713569]; SELENBP1 (IP) [PMID 16189514]; ENOPH1 (Y2H) [PMID 9223484]; ADAM15 (IP) [PMID 16189514]; SEC24A (IP) [PMID 16189514]; GLYCTK (Y2H) [PMID 16189514]; CYB5R2 (Y2H) [PMID 16189514]; GPSM1 (IP) [PMID 16189514]; DDAH2 (IP) [PMID 16189514]; GALT (IP) [PMID 16189514]; SEMA4G (IP) [PMID 16189514]; NTAQ1 (Y2H) [PMID 16189514]
Interacts with: GPRIN2 (IP) [PMID 16189514]; ASB13 (IP) [PMID 16189514]; PRKN (IP) [PMID 16189514]; DTX2 (IP) [PMID 16189514, 16713569]; KRTAP3-2 (IP) [PMID 16189514]; RBPMS (IP) [PMID 16189514, 16713569]; NIF3L1 (IP) [PMID 16189514, 16713569]; SIGLEC5 (IP) [PMID 16189514]; COMT (IP) [PMID 16189514]; SMUG1 (IP) [PMID 16189514]; PLK3 (IP) [PMID 16189514]; PLAC8 (IP) [PMID 16189514]; HDHD3 (IP) [PMID 16189514]; TRIP13 (Y2H) [PMID 16169070]; TRIP13 (Y2H) [PMID 16169070]; NME4 (IP) [PMID 16189514]; SPMIP9 (Y2H) [PMID 16189514]